Relaxin-1
KEGG compound C16121

Properties:
- Sequence: (A chain) Pro Tyr Val Ala Leu Phe Glu Lys Cys Cys Leu Ile Gly Cys Thr Lys Arg Ser Leu Ala Lys Tyr Cys (Disulfide bridge: 9-14) (B chain) Val Ala Ala Lys Trp Lys Asp Asp Val Ile Lys Leu Cys Gly Arg Glu Leu Val Arg Ala Gln Ile Ala Ile Cys Gly Met Ser Thr Trp Ser (Disulfide bridge: A10-B13; A23-B30)
- Type: Peptide
- Organism: Homo sapiens

Classification:
- Bioactive peptides > Pancreatic peptides > Relaxin

Cross-references:
- CAS: 99489-95-9
- PubChem: 47205431
- ChEBI: 80333
- NIKKAJI: J2.798.075I
